Organism: Chlorobium phaeobacteroides (strain DSM 266 / SMG 266 / 2430)

Member: Acyl carrier protein, gene acpP (Cpha266_2493), UniProt A1BJA4
  Location: Cytoplasm
  Function: Carrier of the growing fatty acid chain in fatty acid biosynthesis.
  Evidence for the pathway: by sequence model
Member: Beta-ketoacyl-[acyl-carrier-protein] synthase III, gene fabH (Cpha266_2490), UniProt A1BJA1, EC 2.3.1.180
  malonyl-[ACP] + acetyl-CoA + H(+) = 3-oxobutanoyl-[ACP] + CO2 + CoA [RHEA:12080]
  Location: Cytoplasm
  Evidence for the pathway: by sequence model

Pathway: fatty acid biosynthesis (lipid metabolism) in Chlorobium phaeobacteroides (strain DSM 266 / SMG 266 / 2430).
